Yohimbine
Danio rerio, Comparative Toxicogenomics Database, MeSH D015016

Interactions in context:
- Yohimbine binds to and affects the activity of GABRA1 protein (PMID 17496723)
